Increase, body mass index
Key event 2335, AOP-Wiki

Level of organisation: Individual
Upstream events: Increase, Fat mass

Part of:
- Mineralocorticoid Receptor Activation Leading to Increased Body Mass Index (AOP 580, as adverse outcome)